EC 4.2.3.139: valerena-4,7(11)-diene synthase

Class: Lyases (EC 4.-.-.-) > Carbon-oxygen lyases (EC 4.2.-.-) > Acting on phosphates (EC 4.2.3.-)
Reaction catalysed:
- (2E,6E)-farnesyl diphosphate = valerena-4,7(11)-diene + diphosphate
Rhea reactions: (2E,6E)-farnesyl diphosphate = valerena-4,7(11)-diene + diphosphate (RHEA:34467)
Comments:
- Isolated from the plant Valeriana officinalis (valerian).
Cofactors recorded on its proteins: Mg(2+) (1)

Swiss-Prot proteins (1 in 1 organisms):
- Valeriana officinalis (Valerian) (Garden heliotrope): TPS2 (J9R5V4)
